Increased, secretion of proinflammatory mediators leads to Transcription of genes encoding acute phase proteins, Increased
Key event relationship 2053, AOP-Wiki
Upstream event: Increased, secretion of proinflammatory mediators
Downstream event: Transcription of genes encoding acute phase proteins, Increased

Taxa (evidence): mouse (high), human (high)
Life stages: All life stages (high)
Sex: Male (high), Female (high)

Part of:
- Substance interaction with lung resident cell membrane components leading to atherosclerosis via acute phase response (AOP 237)

Description:
This KER presents the association between the secretion of pro-inflammatory mediators (Key event 1496) and transcription of genes encoding acute phase proteins (f. ex. Saa1, Saa2 and Saa3) (Key event 1438) in different tissues, mainly lung and liver. Pro-inflammatory mediators are the secondary messengers that initiate and regulate inflammatory reactions. They are secreted during inflammation in all species. Acute phase proteins are proteins that have an increase in plasma concentration of at least 25% during an acute phase response (Gabay & Kushner, 1999). Acute phase proteins are induced by pro-inflammatory mediators (f. ex. IL-6, TNF-α and IL-1β) and their genes are expressed mainly in the liver, but also in several other tissues (Gabay & Kushner, 1999; Urieli-Shoval et al., 1998). The evidence of the KER presented is based on in vitro studies, animal studies (mice) and human studies.

Evidence collection:
Targeted literature search focusing primarily on humans and mice.

Biological plausibility:
The biological plausibility is high. It is known that acute phase proteins are induced by pro-inflammatory cytokines, primary interleukin (IL)-6, IL-1β, and tumor necrosis factor α (TNF-α). These cytokines are produced at sites of inflammation, mainly by monocytes and macrophages (Gabay & Kushner, 1999; Mantovani & Garlanda, 2023; Uhlar & Whitehead, 1999; Venteclef, Jakobsson, Steffensen, & Treuter, 2011). Following cytokine release, signaling cascades and transcription factors are activated, regulating the expression of acute phase reaction genes (Venteclef et al., 2011).
In this KER, pulmonary inflammation has been considered as an indirect marker of the release of pro-inflammatory factors because the release of inflammatory mediators (i.e. cytokines and chemokines) recruits immune cells to inflammation sites (Janeway, Murphy, Travers, & Walport, 2008). In mice, pulmonary inflammation is commonly assessed as the number or fraction of neutrophils in the bronchoalveolar lavage fluid (BALF) (Van Hoecke, Job, Saelens, & Roose, 2017).

Empirical evidence:
- Interleukin (IL)-1 (IL-1α and IL-1β, 10 ng/mL each) and IL-6 (500 units/mL), both in presence of 1 µM dexamethasone, increased the relative levels of serum amyloid A (SAA) mRNA in cultured human adult aortic smooth muscle cells after 20 h (Meek, Urieli-Shoval, & Benditt, 1994).
- Human hepatoma cells exposed to IL-6, IL-1β and tumor necrosis factor α (TNF-α) for 20 h showed a reduced synthesis of albumin and increased synthesis of the acute phase proteins C3 and ceruloplasmin. In addition, mice exposed to IL-1β and TNF-α showed an increase of Saa mRNA in liver tissue (Ramadori, Van Damme, Rieder, & Meyer zum Buschenfelde, 1988).
- After pulmonary exposure to lipopolysaccharide (LPS) (300 µg/mL), lung tissue from female C57BL/6 mice showed upregulation of several cytokines and chemokines genes and upregulation of the acute phase proteins genes Saa and α1-protease inhibitor (Jeyaseelan, Chu, Young, & Worthen, 2004).
- Mice presenting IL-6 gene disruption (IL-6-/-) shown a reduced response in liver mRNA levels of acute phase proteins haptoglobin, α1-acid glycoprotein and SAA, after challenged by turpentine, LPS and bacterial infection (Kopf et al., 1994).
- After repeated instillation of carbon black nanoparticles, female C57BL/6BomTac mice showed increased expression of chemokine genes along with increased Saa3 gene expression in lung tissue. In addition, dose-response relationships with several cytokine proteins were identified in lung tissue (Jackson et al., 2012).
- Intratracheal instillation of titanium dioxide in female C57BL/6 mice showed that 28 days after exposure, several genes of cytokines, chemokines and acute phase proteins were upregulated. Additionally, there were significant increases in inflammatory mediators in lung tissue (Husain et al., 2013).
- Intratracheal instillation of diesel exhaust particles and carbon black nanoparticles in female C57BL/6 mice resulted in increased levels of proinflammatory cytokines including IL-6 and IL-1B in the bronchoalveolar lavage fluid, as well as mRNA levels of the genes in lung tissue and increased expression of acute phase genes including Saa3 and Saa1 in lung tissue 24 h post-exposure (Bendtsen et al., 2020; Gliga et al., 2026; McCarrick et al., 2025).
- Both protein levels of pro-inflammatory cytokines and mRNA levels of the corresponding genes correlate closely with neutrophil influx following lung exposure to for example diesel engine exhaust particles in mice (Bendtsen et al., 2020; Gliga et al., 2026; McCarrick et al., 2025).
The table below presents evidence of the KER using neutrophil numbers in broncheoalveolar lavage fluid (BALF) as indirect evidence of the release of pro-inflammatory mediators (Key event 1496), while the transcription of genes encoding acute phase proteins was measured in tissues (Key event 1438).
Species | Stressor | Secretion of pro-inflammatory mediators | Transcription of genes encoding acute phase proteins | Reference
Mouse | Ultrafine carbon particles | No significant increase in polymorphonuclear cells (includes neutrophils) in BALF. | Yes, increased Saa3 gene expression at 24 h. | (Andre et al., 2006)
Mouse | Diesel exhaust particles | Yes, significant increase of neutrophils in BALF. | Yes, increased expression of Saa3 genes in lung tissue. No expression of Sap, Saa1 or Saa3 genes on liver tissue. | (Saber et al., 2005, 2009, 2013)
Mouse | Titanium dioxide nanoparticles | Yes, significant increased numbers of neutrophils in BALF. | Yes, increased expression of Saa1 and Saa3 genes in lung tissue | (Halappanavar et al., 2011; Hougaard et al., 2010)
Mouse | Carbon black nanoparticles | Yes, significant increase of neutrophil number 1, 3 and 28 days after exposure. | Yes, significant Saa1, Saa2 and Saa3 gene expression increase in lung tissue, at days 1, 3 and 28 after exposure. Saa3 gene expression increase in liver tissue at day 1 after exposure. | (Bourdon, Halappanavar, et al., 2012; Bourdon, Saber, et al., 2012)
Mouse | Titanium dioxide nanoparticles | Yes, increased neutrophil numbers in BALF 1 and 3 days after exposure to 54 µg, and 1, 3 and 28 days after exposure to 162 µg. | Yes, increased mRNA expression of Saa3 in lung issue at days 1, 3 and 28 after exposure with 162 µg, and at day 3 with 54 µg. | (Saber et al., 2012, 2013)
Mouse | Carbon black nanoparticles | Yes, increased neutrophil numbers in BALF 1, 3 and 28 days after exposure to 54 and 162 µg, and 1 and 3 days after exposure to 18 µg. | Yes, increased mRNA expression of Saa3 in lung issue at days 1, 3 and 28 after exposure with 54 µg and 162 µg, and at days 1 and 3 with 18 µg. | (Saber et al., 2012, 2013)
Mouse | Diesel exhaust particles | Yes, increased neutrophil numbers in BALF 3 days after exposure to 54 µg, and 1 and 3 days after exposure to 162 µg. | Yes, increased Saa3 gene expression after 1, 3 and 28 days with 162 µg, at day 28 with 54 µg, and at day 3 with 18 µg. | (Kyjovska et al., 2015)
Mouse | Multiwalled carbon nanotubes (referred as CNTsmall) | Yes, increased neutrophil numbers in BALF 1, 3 and 28 days after exposure to 18, 54 and 162 μg. | Yes, increased differential expression of acute phase response genes in lung and liver tissue. | (Poulsen, Saber, Mortensen, et al., 2015; Poulsen, Saber, Williams, et al., 2015)
Mouse | Multiwalled carbon nanotubes (referred as CNTlarge) | Yes, increased neutrophil numbers in BALF 1, 3 and 28 days after exposure to 18, 54 and 162 μg. | Yes, increased differential expression of acute phase response genes in lung and liver tissue. | (Poulsen, Saber, Mortensen, et al., 2015; Poulsen, Saber, Williams, et al., 2015)
Mouse | Sanding dust from epoxy composite containing carbon nanotubes | Yes, increased neutrophil numbers in BALF 1 and 3 days after exposure to 54, 162 and 486 μg, and 28 days after exposure to 486 μg. | Yes, significant increase in Saa1 mRNA expression in liver tissue (only assessed 1 days after exposure to 486 μg). | (Saber et al., 2016)
Mouse | Sanding dust from epoxy composite without carbon nanotubes | Yes, increased neutrophil numbers in BALF 1 day after exposure to 54, 162 and 486 μg, 3 days after exposure to 162 and 486 μg, and 28 days after exposure to 486 μg. | Yes, significant increase in Saa1 mRNA expression in liver tissue (only assessed 1 days after exposure to 486 μg). | (Saber et al., 2016)
Mouse | Carbon nanotubes | Yes, increased neutrophil numbers in BALF 1, 3 and 28 after exposure to 18, 54 and 162 μg. | Yes, significant increase in Saa1 mRNA expression in liver tissue (only assessed 1 days after exposure to 162 μg). | (Saber et al., 2016)
Mouse | Graphene oxide | Yes, increased neutrophil numbers in BALF 1 and 3 days after exposure to 18, 54 and 162 µg. | Yes, increased mRNA expression of Saa3 in lung tissue, at all dose 1 and 3 days after exposure. Increased gene expression of Saa1 in liver tissue 1 day after exposure to 18 µg, and 3 days after exposure to 162 µg. | (Bengtson et al., 2017)
Mouse | Reduced graphene oxide | Yes, increased neutrophil numbers 1 and 3 days after exposure to 162, and 90 days after exposure to 18, 54 and 162 μg. | Yes, increased mRNA expression of Saa3 in lung tissue, 3 days after exposure to 162 µg. No changes in gene expression of Saa1 in liver tissue. | (Bengtson et al., 2017)
Mouse | Carbon black | Yes, increased neutrophil numbers in BALF 1, 3, 28 and 90 days after exposure. | Yes, increased mRNA expression of Saa3 in lung tissue 1, 3, 28 and 90 days after exposure. Increased gene expression of Saa1 in liver tissue 1 day after exposure. | (Bengtson et al., 2017)
Mouse | Unmodified rutile (TiO2) | Yes, increased neutrophil numbers in BALF 1 and 3 days after exposure to 54 and 162 μg, and 28 days after exposure to 162 μ. | Yes, increased expression of Saa3 mRNA in lung tissue 1, 3 and 28 days after exposure to 162 µg. Increased expression of Saa1 in liver tissue 1 day after exposure to 162 µg and 3 days after exposure to 54 and 162 µg. | (Wallin et al., 2017)
Mouse | Surface modified rutile (TiO2) | Yes, increased neutrophil numbers in BALF 1, 3 and 28 days after exposure to 54 and 162 μg. | Yes, increased expression of Saa3 mRNA in lung tissue 1, and 28 days after exposure to 54 µg, and 1, 3 and 28 days after exposure to 162 µg. Increased expression of Saa1 in liver tissue 1 day after exposure to 162 µg. | (Wallin et al., 2017)
Mouse | Particulate matter from non-commercial airfield | Yes, increased neutrophil numbers in BALF 1 day after exposure to 18 and 54 µg. | Yes, increased expression of Saa3 mRNA in lung tissue and Saa1 mRNA in liver tissue after 1 day of exposure to 54 µg. No effect after 28 and 90 days. | (Bendtsen et al., 2019)
Mouse | Particulate matter from commercial airport | Yes, increased neutrophil numbers in BALF 1 day after exposure to 18 and 54 µg. | Yes, increased expression of Saa3 mRNA in lung tissue after 1 day of exposure to 18 and 54 µg. No effect after 28 and 90 days. | (Bendtsen et al., 2019)
Mouse | Diesel exhaust particles | Yes, increased neutrophil numbers in BALF 1 day after exposure to 54 and 162 µg, and 28 days after exposure to 162 μg. | Yes, increased expression of Saa3 mRNA in lung tissue after 1 day of exposure to 54 and 162 µg, and increased expression of Saa1 mRNA in liver tissue 1 day after exposure to 162 µg. No effect after 28 days. | (Bendtsen et al., 2019)
Mouse | Carbon black | Yes, increased neutrophil in BALF after 1, 28 and 90 days of exposure. | Yes, increased expression of Saa3 mRNA in lung tissue at day 1 and day 90. | (Bendtsen et al., 2019)
Mouse | Coated zinc oxide nanoparticles | Yes, increased neutrophil numbers in BALF 1 and 3 days after exposure to 2 µg, and 28 days after exposure to 0.2 and 0.7 µg. | Yes, increase on Saa3 mRNA in lung tissue 1 day after exposure to 0.7 and 2 µg. No effect 3 and 28 days after exposure. | (Hadrup et al., 2019)
Mouse | Surface modified halloysites | Yes, increased neutrophil numbers in BALF 1 and 3 days after exposure to 54 μg, and 28 days after exposure to 6 and 54 μg. | Yes, increase Saa3 mRNA expression in lung tissue 1 and 3 days after exposure to 54 µg. No effect on Saa1 mRNA expression on liver tissue. | (Barfod et al., 2020)
Mouse | Carbon black | Yes, increased neutrophil numbers in BALF 1, 3 and 28 days after exposure to 162 μg. | Yes, increase Saa3 mRNA expression in lung tissue 1, 3 and 28 days after exposure. No effect on Saa1 mRNA expression on liver tissue. | (Barfod et al., 2020)
Mouse | Nanofil9 (Organomodified nanoclay) | Yes, increased neutrophil numbers in BALF 1 day after exposure to 54 µg, and 3 days after exposure to 18 and 54 µg. | Yes, increased Saa3 mRNA expression in lung tissue 1 day after exposure to all doses, and 3 days after exposure to 6 and 18 µg. | (Di Ianni et al., 2020)
Mouse | NanofilSE3000 (Organomodified nanoclay) | Yes, increased neutrophil numbers in BALF 1 day after exposure to 54 and 162 µg, and 3 days after exposure to 162 µg. | Yes, increased Saa3 mRNA expression in lung tissue 1 day after exposure to 54 and 162 µg, and 3 days after exposure to 54 µg. | (Di Ianni et al., 2020)
Mouse | Bentonite | Yes, increased neutrophil numbers in BALF 1 and 3 days after exposure to 18, 54 and 162 µg. | Yes, increased Saa3 mRNA expression in lung tissue 1 and 3 days after exposure to all doses, and 28 days after exposure to 162 µg. | (Di Ianni et al., 2020)
Mouse | Carbon black | Yes, increased neutrophil numbers in BALF 1 and 3 days after exposure to 18, 54 and 162 µg, and 28 day after exposure to 162 µg. | Yes, increased Saa3 mRNA expression in lung tissue 1 and 3 days after exposure to all doses, and 28 days after exposure to 54 and 162 µg. | (Di Ianni et al., 2020)
Additional evidence can be found in the following link: Additional evidence KER 2053_1 and Additional evidence KER 2053_2.

Uncertainties and inconsistencies:
Many in animal studies do not include quantification of protein levels of pro-inflammatory cytokines. Instead, other indicators of an inflammatory response are used. Following pulmonary exposure to particles, neutrophil influx into bronchoalveolar lavage fluid may be used as a proxy for a proinflammatory response. However, as a proxy, neutrophil influx is an imperfect indicator of increased secretion of proinflammatory cytokines. The table below presents inconsistencies for this KER, where secretion of pro-inflammatory mediators has been observed after exposure to a stressor, while systemic acute phase response was not observed, or vice-versa. Secretion of pro-inflammatory mediators was measured as change in concentration of pro-inflammatory markers in blood or increase neutrophil numbers in bronchoalveolar lavage fluid (BALF), while the transcription of genes encoding acute phase proteins was measured in tissues.
Species | Stressor | Secretion of pro-inflammatory mediators | Transcription of genes encoding acute phase proteins | Reference
Mouse | Carbon black | No significant increase of neutrophils in BALF. | Yes, increased expression of Saa3 gene in lung tissue. No expression of Sap, Saa1 or Saa3 genes on liver tissue. | (Saber et al., 2005, 2009, 2013)
Mouse | Uncoated zinc oxide nanoparticles | No increase of neutrophil numbers in BALF after exposure. | Yes, increase on Saa3 mRNA in lung tissue 1 day after exposure to 2 µg. No effect 3 and 28 days after exposure. | (Hadrup et al., 2019)
Mouse | Unmodified hallosytes | Yes, increased neutrophil numbers in BALF 28 days after exposure to 18 μg. | No effect on Saa3 mRNA expression in lung tissue nor Saa1 mRNA expression in liver tissue. | (Barfod et al., 2020)
Mouse | Aluminum oxide | Yes, increased neutrophil numbers in BALF 1 and 28 days after exposure to 54 µg. | No change in Saa3 mRNA expression in lung tissue. | (Gutierrez et al., 2023)

Known modulating factors:
Modulating Factor (MF) | MF Specification | Effect(s) on the KER | Reference(s)
Solubility of particles | ZnO and CuO are highly soluble in the low pH of lysozomes. The half-life of ZnO and CuO particles is ca 20 min. | This result in a transient acute phase response, which is no longer present 3 days post-exposure | (Gutierrez et al., 2023; Monse et al., 2018)
Deposited surface area of pulmonary deposited particles | Particle-induced pro-inflammatory response and acute phase response is determined by the total surface area of pulmonary deposited particle | Dose-dependent transcription of acute phase response genes (including Saa3) with an apparent threshold effect | (Barfod et al., 2020; Danielsen et al., 2020; Di Ianni et al., 2022)

Response-response relationship:
Neutrophil number in brochoalveolar lavage fluid (indirect measure of the secretion of proinflammatory mediators (Key event 1496) correlates with the expression of Saa3 mRNA levels in lung tissue (Key event 1438), in female C57BL/6J mice 1 and 28 days after intratracheal instillation of metal oxide nanomaterials (Figure 1). The Pearson’s correlation coefficient was 0.82 (p<0.001) between log-transformed neutrophil numbers in brochoalveolar lavage fluid and log-transformed Saa3 mRNA levels in lung tissue (Gutierrez et al., 2023).
Figure 1. Correlations between neutrophil numbers and Saa3 mRNA levels in lung tissue, including data from 1 and 28 days after exposure to nanomaterials. Reproduced from Gutierrez et al. (2023).
Similarly, close correlation between neutrophil influx and Saa3 mRNA levels in lung tissue was observed following inhalation or instillation exposure to carbon black particles, carbon nanotubes, diesel engine exhaust and titanium dioxide particles (Saber et al., 2013).

Time scale:
There is evidence that the time scale is hours to days. Thus, it has been shown that pro-inflammatory mediators concentrations increase before the expression of genes encoding acute phase proteins:
- In vitro, Interleukin (IL)-1 (IL-1α and IL-1β, 10 ng/mL each) and IL-6 (500 units/mL), both in presence of 1 µM dexamethasone, increased the relative levels of serum amyloid A (SAA) mRNA in cultured human adult aortic smooth muscle cells after 20 h (Meek et al., 1994)
- Upregulation of cytokine genes [Interleukin (IL)-1α, IL-1β, IL-6 and tumor necrosis factor (TNF)- α] was shown to peak around 2h after pulmonary exposure to lipopolysaccharide in female C57BL/6J mice, while upregulation serum amyloid A genes showed their highest upregulation at 8-12h after exposure (Jeyaseelan et al., 2004).
- Following pulmonary exposure to insoluble particles and fibers, increased neutrophil cell numbers (as marker of a proinflammatory response) and increased mRNA levels of Saa3 have been observed 1, 3 and 28 h post-exposure, suggesting that the acute phase response may last as long as 28 days (Saber et al., 2013).

Feedback loops:
Some acute phase proteins (f. ex. C-reactive protein, serum amyloid A and complement components) have pro-inflammatory functions, including induction of inflammatory cytokines, chemotaxis and activation of immune cells. On the other hand, other acute phase proteins present anti-inflammatory functions (f. ex. Haptoglobin and fibrinogen) as antioxidative and tissue repair inducer (Gabay & Kushner, 1999).

Taxonomic applicability:
Acute phase response is present in vertebrate species (Cray, Zaias, & Altman, 2009). In addition, serum amyloid A, one of the major acute phase proteins, has been conserved in mammals throughout evolution and has been described in humans, mice, dogs, horses, among others (Uhlar & Whitehead, 1999).

References:
Andre, E., Stoeger, T., Takenaka, S., Bahnweg, M., Ritter, B., Karg, E., . . . Wjst, M. (2006). Inhalation of ultrafine carbon particles triggers biphasic pro-inflammatory response in the mouse lung. Eur Respir J, 28(2), 275-285. doi:10.1183/09031936.06.00071205
Barfod, K. K., Bendtsen, K. M., Berthing, T., Koivisto, A. J., Poulsen, S. S., Segal, E., . . . Vogel, U. (2020). Increased surface area of halloysite nanotubes due to surface modification predicts lung inflammation and acute phase response after pulmonary exposure in mice. Environ Toxicol Pharmacol, 73, 103266. doi:10.1016/j.etap.2019.103266
Bendtsen, K. M., Brostrom, A., Koivisto, A. J., Koponen, I., Berthing, T., Bertram, N., . . . Vogel, U. (2019). Airport emission particles: exposure characterization and toxicity following intratracheal instillation in mice. Part Fibre Toxicol, 16(1), 23. doi:10.1186/s12989-019-0305-5
Bendtsen, K. M., Gren, L., Malmborg, V. B., Shukla, P. C., Tunér, M., Essig, Y. J., . . . Vogel, U. B. (2020). Particle characterization and toxicity in C57BL/6 mice following instillation of five different diesel exhaust particles designed to differ in physicochemical properties. Part Fibre Toxicol, 17(1), 38. doi:10.1186/s12989-020-00369-9
Bengtson, S., Knudsen, K. B., Kyjovska, Z. O., Berthing, T., Skaug, V., Levin, M., . . . Vogel, U. (2017). Differences in inflammation and acute phase response but similar genotoxicity in mice following pulmonary exposure to graphene oxide and reduced graphene oxide. PLoS One, 12(6), e0178355. doi:10.1371/journal.pone.0178355
Bourdon, J. A., Halappanavar, S., Saber, A. T., Jacobsen, N. R., Williams, A., Wallin, H., . . . Yauk, C. L. (2012). Hepatic and pulmonary toxicogenomic profiles in mice intratracheally instilled with carbon black nanoparticles reveal pulmonary inflammation, acute phase response, and alterations in lipid homeostasis. Toxicol Sci, 127(2), 474-484. doi:10.1093/toxsci/kfs119
Bourdon, J. A., Saber, A. T., Jacobsen, N. R., Jensen, K. A., Madsen, A. M., Lamson, J. S., . . . Vogel, U. B. (2012). Carbon black nanoparticle instillation induces sustained inflammation and genotoxicity in mouse lung and liver. Part Fibre Toxicol, 9, 5. doi:10.1186/1743-8977-9-5
Cray, C., Zaias, J., & Altman, N. H. (2009). Acute phase response in animals: a review. Comp Med, 59(6), 517-526. Retrieved from https://www.ncbi.nlm.nih.gov/pubmed/20034426
Danielsen, P. H., Knudsen, K. B., Strancar, J., Umek, P., Koklic, T., Garvas, M., . . . Vogel, U. (2020). Effects of physicochemical properties of TiO(2) nanomaterials for pulmonary inflammation, acute phase response and alveolar proteinosis in intratracheally exposed mice. Toxicol Appl Pharmacol, 386, 114830. doi:10.1016/j.taap.2019.114830
Di Ianni, E., Moller, P., Cholakova, T., Wolff, H., Jacobsen, N. R., & Vogel, U. (2022). Assessment of primary and inflammation-driven genotoxicity of carbon black nanoparticles in vitro and in vivo. Nanotoxicology, 16(4), 526-546. doi:10.1080/17435390.2022.2106906
Di Ianni, E., Moller, P., Mortensen, A., Szarek, J., Clausen, P. A., Saber, A. T., . . . Jacobsen, N. R. (2020). Organomodified nanoclays induce less inflammation, acute phase response, and genotoxicity than pristine nanoclays in mice lungs. Nanotoxicology, 14(7), 869-892. doi:10.1080/17435390.2020.1771786
Gabay, C., & Kushner, I. (1999). Acute-phase proteins and other systemic responses to inflammation. N Engl J Med, 340(6), 448-454. doi:10.1056/NEJM199902113400607
Gliga, A. R., McCarrick, S., Malmborg, V., Kohonen, P., Snigireva, A., Mills, B., . . . Vogel, U. (2026). Similar global transcription patterns in mouse lung tissue following pulmonary exposure to renewable and conventional diesel engine exhaust particles. Environ Toxicol Pharmacol, 122, 104918. doi:10.1016/j.etap.2025.104918
Gutierrez, C. T., Loizides, C., Hafez, I., Brostrom, A., Wolff, H., Szarek, J., . . . Vogel, U. (2023). Acute phase response following pulmonary exposure to soluble and insoluble metal oxide nanomaterials in mice. Part Fibre Toxicol, 20(1), 4. doi:10.1186/s12989-023-00514-0
Hadrup, N., Rahmani, F., Jacobsen, N. R., Saber, A. T., Jackson, P., Bengtson, S., . . . Vogel, U. (2019). Acute phase response and inflammation following pulmonary exposure to low doses of zinc oxide nanoparticles in mice. Nanotoxicology, 13(9), 1275-1292. doi:10.1080/17435390.2019.1654004
Halappanavar, S., Jackson, P., Williams, A., Jensen, K. A., Hougaard, K. S., Vogel, U., . . . Wallin, H. (2011). Pulmonary response to surface-coated nanotitanium dioxide particles includes induction of acute phase response genes, inflammatory cascades, and changes in microRNAs: a toxicogenomic study. Environ Mol Mutagen, 52(6), 425-439. doi:10.1002/em.20639
Hougaard, K. S., Jackson, P., Jensen, K. A., Sloth, J. J., Loschner, K., Larsen, E. H., . . . Vogel, U. (2010). Effects of prenatal exposure to surface-coated nanosized titanium dioxide (UV-Titan). A study in mice. Part Fibre Toxicol, 7, 16. doi:10.1186/1743-8977-7-16
Husain, M., Saber, A. T., Guo, C., Jacobsen, N. R., Jensen, K. A., Yauk, C. L., . . . Halappanavar, S. (2013). Pulmonary instillation of low doses of titanium dioxide nanoparticles in mice leads to particle retention and gene expression changes in the absence of inflammation. Toxicol Appl Pharmacol, 269(3), 250-262. doi:10.1016/j.taap.2013.03.018
Jackson, P., Hougaard, K. S., Vogel, U., Wu, D., Casavant, L., Williams, A., . . . Halappanavar, S. (2012). Exposure of pregnant mice to carbon black by intratracheal instillation: toxicogenomic effects in dams and offspring. Mutat Res, 745(1-2), 73-83. doi:10.1016/j.mrgentox.2011.09.018
Janeway, C., Murphy, K. P., Travers, P., & Walport, M. (2008). Janeway's immunobiology (7. ed. / Kenneth Murphy, Paul Travers, Mark Walport. ed.). New York, NY: Garland Science.
Jeyaseelan, S., Chu, H. W., Young, S. K., & Worthen, G. S. (2004). Transcriptional profiling of lipopolysaccharide-induced acute lung injury. Infect Immun, 72(12), 7247-7256. doi:10.1128/IAI.72.12.7247-7256.2004
Kopf, M., Baumann, H., Freer, G., Freudenberg, M., Lamers, M., Kishimoto, T., . . . Kohler, G. (1994). Impaired immune and acute-phase responses in interleukin-6-deficient mice. Nature, 368(6469), 339-342. doi:10.1038/368339a0
Kyjovska, Z. O., Jacobsen, N. R., Saber, A. T., Bengtson, S., Jackson, P., Wallin, H., & Vogel, U. (2015). DNA strand breaks, acute phase response and inflammation following pulmonary exposure by instillation to the diesel exhaust particle NIST1650b in mice. Mutagenesis, 30(4), 499-507. doi:10.1093/mutage/gev009
Mantovani, A., & Garlanda, C. (2023). Humoral Innate Immunity and Acute-Phase Proteins. N Engl J Med, 388(5), 439-452. doi:10.1056/NEJMra2206346
McCarrick, S., Malmborg, V., Gren, L., Danielsen, P. H., Tuner, M., Palmberg, L., . . . Gliga, A. R. (2025). Pulmonary exposure to renewable diesel exhaust particles alters protein expression and toxicity profiles in bronchoalveolar lavage fluid and plasma of mice. Arch Toxicol, 99(2), 797-814. doi:10.1007/s00204-024-03915-y
Meek, R. L., Urieli-Shoval, S., & Benditt, E. P. (1994). Expression of apolipoprotein serum amyloid A mRNA in human atherosclerotic lesions and cultured vascular cells: implications for serum amyloid A function. Proc Natl Acad Sci U S A, 91(8), 3186-3190. doi:10.1073/pnas.91.8.3186
Monse, C., Hagemeyer, O., Raulf, M., Jettkant, B., van Kampen, V., Kendzia, B., . . . Merget, R. (2018). Concentration-dependent systemic response after inhalation of nano-sized zinc oxide particles in human volunteers. Part Fibre Toxicol, 15(1), 8. doi:10.1186/s12989-018-0246-4
Poulsen, S. S., Saber, A. T., Mortensen, A., Szarek, J., Wu, D., Williams, A., . . . Vogel, U. (2015). Changes in cholesterol homeostasis and acute phase response link pulmonary exposure to multi-walled carbon nanotubes to risk of cardiovascular disease. Toxicol Appl Pharmacol, 283(3), 210-222. doi:10.1016/j.taap.2015.01.011
Poulsen, S. S., Saber, A. T., Williams, A., Andersen, O., Kobler, C., Atluri, R., . . . Vogel, U. (2015). MWCNTs of different physicochemical properties cause similar inflammatory responses, but differences in transcriptional and histological markers of fibrosis in mouse lungs. Toxicol Appl Pharmacol, 284(1), 16-32. doi:10.1016/j.taap.2014.12.011
Ramadori, G., Van Damme, J., Rieder, H., & Meyer zum Buschenfelde, K. H. (1988). Interleukin 6, the third mediator of acute-phase reaction, modulates hepatic protein synthesis in human and mouse. Comparison with interleukin 1 beta and tumor necrosis factor-alpha. Eur J Immunol, 18(8), 1259-1264. doi:10.1002/eji.1830180817
Saber, A. T., Bornholdt, J., Dybdahl, M., Sharma, A. K., Loft, S., Vogel, U., & Wallin, H. (2005). Tumor necrosis factor is not required for particle-induced genotoxicity and pulmonary inflammation. Arch Toxicol, 79(3), 177-182. doi:10.1007/s00204-004-0613-9
Saber, A. T., Halappanavar, S., Folkmann, J. K., Bornholdt, J., Boisen, A. M., Moller, P., . . . Wallin, H. (2009). Lack of acute phase response in the livers of mice exposed to diesel exhaust particles or carbon black by inhalation. Part Fibre Toxicol, 6, 12. doi:10.1186/1743-8977-6-12
Saber, A. T., Jacobsen, N. R., Mortensen, A., Szarek, J., Jackson, P., Madsen, A. M., . . . Wallin, H. (2012). Nanotitanium dioxide toxicity in mouse lung is reduced in sanding dust from paint. Part Fibre Toxicol, 9, 4. doi:10.1186/1743-8977-9-4
Saber, A. T., Lamson, J. S., Jacobsen, N. R., Ravn-Haren, G., Hougaard, K. S., Nyendi, A. N., . . . Vogel, U. (2013). Particle-induced pulmonary acute phase response correlates with neutrophil influx linking inhaled particles and cardiovascular risk. PLoS One, 8(7), e69020. doi:10.1371/journal.pone.0069020
Saber, A. T., Mortensen, A., Szarek, J., Koponen, I. K., Levin, M., Jacobsen, N. R., . . . Wallin, H. (2016). Epoxy composite dusts with and without carbon nanotubes cause similar pulmonary responses, but differences in liver histology in mice following pulmonary deposition. Part Fibre Toxicol, 13(1), 37. doi:10.1186/s12989-016-0148-2
Uhlar, C. M., & Whitehead, A. S. (1999). Serum amyloid A, the major vertebrate acute-phase reactant. Eur J Biochem, 265(2), 501-523. doi:10.1046/j.1432-1327.1999.00657.x
Van Hoecke, L., Job, E. R., Saelens, X., & Roose, K. (2017). Bronchoalveolar Lavage of Murine Lungs to Analyze Inflammatory Cell Infiltration. J Vis Exp(123). doi:10.3791/55398
Venteclef, N., Jakobsson, T., Steffensen, K. R., & Treuter, E. (2011). Metabolic nuclear receptor signaling and the inflammatory acute phase response. Trends Endocrinol Metab, 22(8), 333-343. doi:10.1016/j.tem.2011.04.004
Wallin, H., Kyjovska, Z. O., Poulsen, S. S., Jacobsen, N. R., Saber, A. T., Bengtson, S., . . . Vogel, U. (2017). Surface modification does not influence the genotoxic and inflammatory effects of TiO2 nanoparticles after pulmonary exposure by instillation in mice. Mutagenesis, 32(1), 47-57. doi:10.1093/mutage/gew046